POLA1: pathway-derived functional interactions
Reactome functional interaction network. Organism: Homo sapiens.

- POLA1 acts on and is acted on by [activation, catalysis, same complex, shared input] CTC1, STN1, TEN1.
- POLA1 acts on and is acted on by [catalysis, same complex, shared input] POLA2, PRIM1, PRIM2.
- POLA1 is acted on by [activation, same complex, shared input] RPA1, RPA2, RPA3.
- POLA1 is acted on by [activation] CDC45, CDC6, CDC7, CDK2, DBF4, MCM10, MCM2, MCM3, MCM4, MCM5, MCM6, MCM7, MCM8, ORC1, ORC2, ORC3, ORC4, ORC5, ORC6, RPA4.
- POLA1 is acted on by [catalysis, same complex, shared input] POLD1, POLD2, POLD3, POLD4.
- POLA1 is acted on by [catalysis] FEN1.
- POLA1 is functionally linked, without direction, to [same complex, shared input] ACD, DNA2, PCNA, POLE, POLE2, POLE3, POLE4, POT1, RFC1, RFC2, RFC3, RFC4, RFC5, TERF1, TERF2, TERF2IP, TINF2.